pentadecenoate (n-C15:1) (cpd17030) in ModelSEED biochemistry

formula C15H27O2, charge 0, mass 239.0

Formed in:
- H2O + Phosphatidylethanolamine <=> 0.065 Palmitate + 0.01 ocdca + 0.06 fa1 + 0.065 fa11 + 0.165 fa3 + 0.075 fa6 + 0.19 hexadecenoate + 0.125 octadecenoate + acyl-glycerophosphoethanolamine + 0.035 Iso-C13:0 + 0.015 heptadecanoate (n-C17:0) + 0.125 heptadecenoate (n-C17:1) + 0.06 pentadecenoate (n-C15:1) + 0.01 pentadecanoate (n-C15:0) (rxn13738)
- H2O + Phosphatidylglycerol <=> 0.065 Palmitate + 0.01 ocdca + 0.06 fa1 + 0.065 fa11 + 0.165 fa3 + 0.075 fa6 + 0.19 hexadecenoate + 0.125 octadecenoate + acyl-glycerophosphoglycerol + 0.035 Iso-C13:0 + 0.015 heptadecanoate (n-C17:0) + 0.125 heptadecenoate (n-C17:1) + 0.06 pentadecenoate (n-C15:1) + 0.01 pentadecanoate (n-C15:0) (rxn13739)
Consumed in:
- ATP + ACP + pentadecenoate (n-C15:1) <=> PPi + AMP + pentadecenoyl-ACP (C15:1ACP) (rxn13654, EC 6.2.1.20)